Main molecular interactions implemented in the model
Mechanistically detailed systems biology modeling of the HGF/Met pathway in hepatocellular carcinoma. Mohammad Jafarnejad, et al. NPJ Syst Biol Appl. 2019;5:29. PMC6697704, F1

Diagram of the main molecular interactions implemented in the model. The diagram illustrates surface molecules and their interactions (on the left), as well as the intracellular downstream signaling to ERK (extracellular-regulated kinase) and Akt (on the right). Surface Met can bind hepatocyte growth factor (HGF) and get activated in the absence of α5β1 integrin that leads to rapid internalization and degradation, whereas integrin-bound Met has lower internalization/degradation and higher recycling rates. In addition to integrin-binding peptide (AXT050) that dissociates the Met/α5β1 complex, effect of anti-Met (cabozantinib), anti-HGF (rilotumumab), and Raf inhibitor (sorafenib) drugs were explored in this study

Text mining of the figure suggests these Homo sapiens genes: HGF, GAB1, PDK1
